MNXR163507: protoheme,donor:oxygen oxidoreductase (biliverdin-IX-delta-forming)

Reaction: 3 Reduced acceptor + heme b + 3 O2 = biliverdin IXdelta + Fe(2+) + CO + 3 Acceptor + 3 H2O
Not balanced or not checked.
Compounds:
- Reduced acceptor (MNXM1102419; keggC:C00030)
- heme b (MNXM249; chebi:60344), C34H30FeN4O4, charge -2, SMILES C=CC1=C(C)C2=CC3=C(C=C)C(C)=C4C=C5C(C)=C(CCC(=O)[O-])C6=[N+]5[Fe-2]5(N7C(=CC1=[N+]25)C(C)=C(CCC(=O)[O-])C7=C6)N43
- O2 (MNXM735438; chebi:15379), O2, charge 0, SMILES O=O
- biliverdin IXdelta (MNXM1363720; chebi:136510), C33H33N4O6, charge -1, SMILES C=CC1=C(C)/C(=C/C2=C(C=C)C(C)C(=O)N2)[NH+]=C1/C=C1\N/C(=C\C2=NC(=O)C(C)=C2CCC(=O)[O-])C(CCC(=O)[O-])=C1C
- Fe(2+) (MNXM1370983; chebi:29033), Fe, charge 2, SMILES [Fe+2]
- CO (MNXM726637; chebi:17245), CO, charge 0, SMILES [C-]#[O+]
- Acceptor (MNXM8975; keggC:C00028)
- H2O (WATER; mnx:WATER), H2O, charge 0, SMILES [H]O[H]
EC numbers: 1.14.99.58 (heme oxygenase (biliverdin-IX-beta and delta-forming))

The same reaction in each source database:
- KEGG R11816 (protoheme,donor:oxygen oxidoreductase (biliverdin-IX-delta-forming)): Heme + 3 Reduced acceptor + 3 Oxygen <=> Biliverdin-IX-delta + CO + Fe2+ + 3 Acceptor + 3 H2O
